Herpud1 (MGI:MGI:1927406)
Organism: Mus musculus
Type: Gene Ontology causal activity model

Annotated activities:
- Herpud1 acts causally upstream of or within ubiquitin-dependent protein catabolic process [PMID 21600962]
- Herpud1 acts causally upstream of or within regulation of protein ubiquitination [PMID 21600962]
- Herpud1 acts causally upstream of or within response to endoplasmic reticulum stress [PMID 25637874]
- Herpud1 acts causally upstream of or within endoplasmic reticulum unfolded protein response [PMID 10922362]
- Herpud1 has protein binding; input Ncstn [PMID 21600962]
- Herpud1 has ubiquitin-like ligase-substrate adaptor activity; input Ncstn; input Vcp [PMID 21600962]
Other statements:
- Herpud1 (located in endoplasmic reticulum membrane) [PMID 10922362]
- Herpud1 (located in endoplasmic reticulum) [PMID 23444373]
- Herpud1 (located in membrane) [PMID 10922362]